A drug

## Properties
* Formula: C12H30N2. 2Br
* Exact mass: 360.0776
* Mol weight: 362.19

## Efficacy
* Antihypertensive, Nicotinic acetylcholine receptor antagonist

## Pathways of the targets
* Neuroactive ligand-receptor interaction (hsa04080)
* Cholinergic synapse (hsa04725)

## Class
* Musculo-skeletal system agent
* DG02029  Muscle relaxant
* DG01696  Peripherally-acting muscle relaxant
* DG03117  Nondepolarizing neuromuscular blocking agent
* DG01742  Quaternary ammonium compound type muscle relaxant

The drug described above: Hexamethonium bromide (JAN/INN)
KEGG drug D02204

## Classification
* Drug groups > Musculo-skeletal system agent > DG02029  Muscle relaxant > DG01696  Peripherally-acting muscle relaxant > DG03117  Nondepolarizing neuromuscular blocking agent
* Drug groups > Musculo-skeletal system agent > DG01742  Quaternary ammonium compound type muscle relaxant
* Target-based classification of drugs > Ion channels > Ligand-gated ion channels > Acetylcholine (nicotinic) > CHRN (neuronal type)

## Comment
* Quaternary ammonium compound
* Ganglionic blocking agent

## Cross-references
* CAS: 55-97-0
* PubChem: 7849264
* LigandBox: D02204
* J-GLOBAL: J231.256E
